Organism: Saccharolobus islandicus (strain Y.G.57.14 / Yellowstone #1) (Sulfolobus islandicus)

Sub-pathway: 5-aminolevulinate from L-glutamyl-tRNA(Glu)
Step 1 of 2: Glutamyl-tRNA reductase, gene hemA (YG5714_2077), UniProt C3N844, EC 1.2.1.70
  (S)-4-amino-5-oxopentanoate + tRNA(Glu) + NADP(+) = L-glutamyl-tRNA(Glu) + NADPH + H(+) [RHEA:12344]
  Evidence for the pathway: by sequence model
Step 2 of 2: Glutamate-1-semialdehyde 2,1-aminomutase, gene hemL (YG5714_2075), UniProt C3N842, EC 5.4.3.8
  (S)-4-amino-5-oxopentanoate = 5-aminolevulinate [RHEA:14265]
  Cofactors: pyridoxal 5'-phosphate
  Location: Cytoplasm
  Evidence for the pathway: by sequence model

Sub-pathway: coproporphyrinogen-III from 5-aminolevulinate
Step 2 of 4: Probable porphobilinogen deaminase, gene hemC (YG5714_2074), UniProt C3N841, EC 2.5.1.61
  4 porphobilinogen + H2O = hydroxymethylbilane + 4 NH4(+) [RHEA:13185]
  Cofactors: dipyrromethane
  Evidence for the pathway: by sequence model

Pathway: protoporphyrin-IX biosynthesis (porphyrin-containing compound metabolism) in Saccharolobus islandicus (strain Y.G.57.14 / Yellowstone #1) (Sulfolobus islandicus).
